IscR regulon
Novosphingobium aromaticivorans DSM 12444, RegPrecise 3

Biological process: Iron-sulfur cluster biogenesis
Effector: Iron-sulfur cluster redox state
Regulator family: Rrf2
Regulator locus tag: Saro_0194
Regulog: IscR - Sphingomonadales
Regulator type: Transcription factor
Regulation mode: activator (repressor)
Size: 8 genes in 1 operons
Method: comparative genomics reconstruction; positions are relative to the first gene's start codon

Regulated operons:
Operon iscR-sufB-ycjD-sufC-sufD-sufS-sufT-sufA
  Site: TAACCGGAGTGATTCGGTCCGATTT at -53 (score 7.1)
  iscR (Saro_0194): Iron-sulfur cluster regulator IscR
  sufB (Saro_0195): Iron-sulfur cluster assembly protein SufB
  ycjD (Saro_0196): Conserved hypothetical protein
  sufC (Saro_0197): Iron-sulfur cluster assembly ATPase protein SufC
  sufD (Saro_0198): Iron-sulfur cluster assembly protein SufD
  sufS (Saro_0199): Cysteine desulfurases, SufS subfamily
  sufT (Saro_0200): Iron sulfur cluster assembly protein SufT
  sufA (Saro_0201): Iron binding protein SufA for iron-sulfur cluster assembly
